Curated chemical-gene interactions, Comparative Toxicogenomics Database
Organism: Rattus

The compound results in decreased expression of mRNA:
- MT1A, MT2A (PMID 14694715)

The compound binds to protein:
- MT1A (PMID 8924612)

Interactions in context:
- 1,1-diethyl-2-hydroxy-2-nitrosohydrazine inhibits the reaction [the compound binds to MT1A protein] (PMID 8924612)

Compound: Cadmium (MeSH D002104)
